Reaction: H+ + NADPH + Ethyl pyruvate <-> Unknown + NADP+ (SABIO-RK)
MetaNetX Reaction: MNXR133665

Candida magnoliae: carbonyl reductase (NADPH) (EC 1.1.1.184), crs1 (Q9C4B3). Source: Purification and characterization of NADPH-dependent carbonyl reductase, involved in stereoselective reduction of ethyl 4-chloro-3-oxobutanoate, from Candida magnoliae (PMID 9532783).
  NADPH + Ethyl pyruvate + H+ => Unknown + NADP+; rate law Michaelis-Menten; pH 7, 37 °C; concentration(Ethyl pyruvate) 0.002 M, concentration(NADPH) 0.00032 M, Km(Ethyl pyruvate) 0.021 M, Vmax 0.003667 mol s^-1 g^-1